Organism: Homo sapiens

Regulation collected from pathway and interaction resources:
- MAPK1 (Mitogen-activated protein kinase 1) acts on [this gene product] [Sparser, iPTMnet; PMID 19968761]
- PRKACA (cAMP-dependent protein kinase catalytic subunit alpha) inhibits [this gene product] [HPRD, HPRD-phos, PhosphoPoint, PhosphoSite, SIGNOR, iPTMnet; PMID 11805122]
- Signalling regulators without a cited paper, each activates [this gene product]: CNR1 [Wang]
- Signalling regulators without a cited paper, each acts on [this gene product]: MAPK14 [iPTMnet]
- Signalling regulators without a cited paper, each inhibits [this gene product]: STX1A [Wang]
- Phosphorylation at Thr321 by PRKACA [HPRD, KEA, SIGNOR; PMID 11805122]
- Binding partners, no direction known: DLG4 [BioGRID, HINT, HPRD; PMID 11805122, 12359873]

Intercellular roles and location: cell surface, extracellular, intracellular, ion channel, transmembrane, transporter

Target: CACNG2
Identifier: Q9Y698
Protein name: Voltage-dependent calcium channel gamma-2 subunit